Organism: Homo sapiens

Causal relations, from stimulus to outcome:
1. IL6 (Interleukin-6) up-regulates the activity of IL6R by binding.
  Evidence (PMID 18923185; Homo sapiens): IL-6 and IL-11 are the only members of the family that signal via the induction of a gp130 homodimer after binding their specific -receptors, IL-6R and IL-11R. When IL-6 binds to the homodimerized IL-6Rα/gp130Rβ, it results in a signaling cascade that is initiated by the autophoshorylation and activation of JAK.
2. IL6 up-regulates the activity of IL6ST by binding.
  Evidence (PMID 15895091; Homo sapiens, leukemia cell): A crystal structure of the ligand-binding domains of gp130 in complex with human interleukin-6 (il-6) and its a-receptor (il-6ralpha) revealed a hexameric architecture in which the gp130 membrane-distal regions were approximately 100 a apart, in contrast to the close apposition seen between short cytokine receptor complexes.
3. IL6 up-regulates the activity of STAT3 (indirect).
  Evidence (PMID 23869758; Rattus norvegicus, skeletal muscle): IL-6 induced dose-dependent increase in satellite cell proliferation by activating the JAK2/STAT3/cyclin D1 pathway.Treatment with 1 ng/ml IL-6 for 3 h significantly increased p-STAT3+/MyoD+ cell numbers by 44% compared to control media only .
4. IL6 up-regulates IL6R by binding.
  Evidence (PMID 23663276; Homo sapiens, muscle, skeletal muscle): In classical il-6 signaling, the cytokine first binds to the membrane-bound il-6 receptor (il-6r;cd126) that is induced to associate with a homodimer of gp130 which then transmits the intracellular signal.
  Evidence (PMID 8676083; Homo sapiens, neuron, brain): We first observed that cultured mouse embryonic dorsal root ganglia exhibited dramatic neurite extension by simultaneous addition of il-6 and soluble il-6r (sil-6r), a complex that is known to interact with and activate a signal transducing receptor component, gp130
  Evidence (PMID 15895091; Homo sapiens): We show that the augmentation of the il6 signal by recombinant il6 receptors (ril6r) delivery allows the functional recovery of phagocytes in a peritonitis mouse model.
5. IL6 up-regulates the activity of IL6ST (indirect).
  Evidence (PMID 8511589; in vitro): The biological functions of interleukin-6 (IL-6) are mediated through a signal-transducing component of the IL-6 receptor, gp130, which is associated with the ligand-occupied IL-6 receptor (IL-6R) protein. Binding of IL-6 to IL-6R induced disulfide-linked homodimerization of gp130. Tyrosine kinase activity was associated with dimerized but not monomeric gp130 protein. Substitution of serine for proline residues 656 and 658 in the cytoplasmic motif abolished tyrosine kinase activation and cellular responses but not homodimerization of gp130.
6. IL6R (Interleukin-6 receptor subunit alpha) up-regulates IL6ST by binding.
  Evidence (PMID 23663276; Homo sapiens): In classical il-6 signaling, the cytokine first binds to the membrane-bound il-6 receptor (il-6r;cd126) that is induced to associate with a homodimer of gp130 which then transmits the intracellular signal.
  Evidence (PMID 11238858; Homo sapiens, lymphoma cell): Part of the receptor for interleukin 6. Binds to il6 with low affinity, but does not transduce a signal. Signal activation necessitate an association with il6st. Activation may lead to the regulation of the immune response, acute-phase reactions and hematopoiesis.
7. IL6R up-regulates the activity of JAK2 by phosphorylation.
  Evidence (PMID 23869758; Homo sapiens): On binding of IL-6 to its receptor IL-6R, JAK2 is phosphorylated, then STAT3 is phosphorylated by JAK2
8. IL6ST (Interleukin-6 receptor subunit beta) up-regulates the activity of IL6ST by phosphorylation at Ser661 (NVPDPSKsHIAQWSP), Ser659 (WPNVPDPsKSHIAQW).
  Evidence (PMID 8511589; in vitro): The biological functions of interleukin-6 (IL-6) are mediated through a signal-transducing component of the IL-6 receptor, gp130, which is associated with the ligand-occupied IL-6 receptor (IL-6R) protein. Binding of IL-6 to IL-6R induced disulfide-linked homodimerization of gp130. Tyrosine kinase activity was associated with dimerized but not monomeric gp130 protein. Substitution of serine for proline residues 656 and 658 in the cytoplasmic motif abolished tyrosine kinase activation and cellular responses but not homodimerization of gp130.
9. IL6ST up-regulates the activity of JAK2 by phosphorylation at Tyr1007 (VLPQDKEyYKVKEPG), Tyr1008 (LPQDKEYyKVKEPGE).
  Evidence (PMID 9716487; Homo sapiens): All IL-6-type cytokines recruit gp130to their receptot complexes They either signal via gp130 alone [8] or in combination with LIFR [9] or the recently cloned OSMR [10], which are all able to activate Jaks proteins. Two tyrosine residues at the corresponding positions of Jak2 (tyrosine-1007 and tyrosine-1008) were found to be phosphorylated, and a single mutation of tyrosine-1007 eliminated essentially all tyrosine kinase activity [59].
10. STAT3 (Signal transducer and activator of transcription 3) increases the expression of CCND1 by transcriptional regulation (indirect).
  Evidence (PMID 16510571; Homo sapiens): Mutagenesis of STAT3 binding sites within the cyclin D1 promoter and chromatin immunoprecipitation studies showed an association between STAT3 and the transcriptional regulation of the human cyclin D1 gene.
  Evidence (PMID 18177723; Mus musculus, skeletal muscle): We identified cyclin D1 as a STAT3 target gene product downregulated in satellite cells from IL-6-deficient muscle in vitro and in vivo.
11. STAT3 up-regulates Proliferation (phenotype) (indirect).
  Evidence (PMID 25194572; Homo sapiens, satellite cell): STAT3 signaling controls satellite cell expansion and skeletal muscle repair
  Evidence (PMID 30029643; Homo sapiens, mesenchymal stem cell, skeletal muscle): In summary, our results indicate IL-15 can stimulate the proliferation of FAPs through Jak-STAT pathway.
  Evidence (PMID 18177723; Homo sapiens, satellite cell): Altogether, these data demonstrate that IL-6 loss results in deficient STAT3 signaling in activated satellite cells, leading to their reduced proliferation and myogenic progression, and highlight the major role played by the IL-6/STAT3 axis in controlling these processes during compensatory hypertrophy.
12. STAT3 increases the expression of MYOD1 by transcriptional regulation (indirect).
  Evidence (PMID 25194572; Mus musculus): Here we show that IL-6-activated Stat3 signaling regulates satellite cell behavior, promoting myogenic lineage progression through myogenic differentiation 1 (Myod1) regulation. IL-6 stimulation promoted an increase in the mRNA levels of both Stat3 and Myod1. Stat3 mediated this effect, as IL-6–dependent Myod1 upregulation was impaired after infection with the shStat3 lentivirus.
13. STAT3 increases the expression of MYC (indirect).
  Evidence (PMID 21408055; Homo sapiens, skeletal muscle): Additionally, cMyc, a STAT3 downstream gene, was significantly up-regulated in SCs at T24 versus PRE [...]An increase in the number of cMyc+ SCs indicated that human SCs were induced to proliferate under the control of STAT3 signaling.
14. JAK2 (Tyrosine-protein kinase JAK2) up-regulates the activity of STAT3 by phosphorylation at Tyr705 (DPGSAAPyLKTKFIC).
  Evidence (PMID 9575217; Homo sapiens, Hep-G2 cell): Activation of wild type stat3: il-6 treatment causes stat3 recruitment to receptor tyrosine phosphopeptides (gp130) where it is phosphorylated on tyrosine 705 (y) by jak kinase
  Evidence (PMID 9575217; Homo sapiens, Hep-G2 cell): Inactive cytoplasmic STATs are recruited to the activated receptor by docking of the STAT SH2 domain to selected receptor tyrosine phosphopeptides, where they are in turn phosphorylated on a single tyrosine by Jak kinases. Has been identified tyrosine 705 of Stat3 as the likely site of phosphorylation by Jak kinases during signal transduction.
15. JAK2 up-regulates JAK2 by phosphorylation at Tyr868 (GSVEMCRyDPLQDNT), Tyr221 (IRAKIQDyHILTRKR), Tyr966 (QICKGMEyLGTKRYI).
  Evidence (PMID 20304997; Homo sapiens, HEK-293 cell): Tyrosines 868, 966, and 972 in the kinase domain of jak2 are autophosphorylated and required for maximal jak2 kinase activity
  Evidence (PMID 15143187; Homo sapiens, HEK-293 cell): Autophosphorylation of jak2 on tyrosines 221 and 570 regulates its activity with phosphorylation of tyrosine 221 increasing kinase activity
16. JAK2 stabilizes MYC by binding.
  Evidence (PMID 12370803; Mus musculus): In this study, we show that Jak2 is involved in c-Myc induction by inducing c-MYC mRNA and protecting c-Myc protein from 26S proteasome-dependent degradation. These results indicate that c-Myc is a downstream target of activated Jak2 in Bcr-Abl positive cells.
17. JAK2 up-regulates the activity of JAK2 by phosphorylation at Tyr221 (IRAKIQDyHILTRKR), Tyr637 (KFGSLDTyLKKNKNC), Tyr1007 (VLPQDKEyYKVKEPG), Tyr201 (DQTPLAIyNSISYKT), Tyr813 (NSLFTPDyELLTEND), Tyr972 (EYLGTKRyIHRDLAT).
  Evidence (PMID 15143187; Homo sapiens, HEK-293 cell): JAK2 is autophosphorylated on tyrosines 221 and 1007. tyrosines 221 and 570 in JAK2 may serve as regulatory sites in JAK2, with phosphorylation of tyrosine 221 increasing kinase activity and phosphorylation of tyrosine 570 decreasing kinase activity
  Evidence (PMID 19364823; Homo sapiens, HEK-293 cell; 16705160:The effect of Ser523 on Jak2 function was independent of Tyr570-mediated inhibition.): Analysis of in vitro autophosphorylated jak2while cytokine receptor stimulation mediates the phosphorylation of both tyr317 and tyr637, these residues oppositely regulate jak2-dependent signaling: the mutation of tyr317 enhances jak2 function, suggesting a role for the phosphorylation of tyr317 in the inhibition of jak2. Conversely, mutation of tyr637 reduces jak2 signaling, suggesting a role for the phosphorylation of this residue in the activation of jak2.
  Evidence (PMID 9111318; in vitro): Multiple autophosphorylation sites on Jak2, including Y1007 and Y1008. Activation of Jak2 catalytic activity requires phosphorylation of Y1007 in the kinase activation loop.
  Evidence (PMID 17027227; Chlorocebus aethiops, COS-7 cell): Site of Jak2 tyrosine autophosphorylation; namely, tyrosine 201. Jak2 tyrosine residue 201 was the principal mediator of SHP-2 binding as conversion of this tyrosine residue to phenylalanine abolished this interaction
  Evidence (PMID 15121872; Homo sapiens, HEK-293 cell; 16705160:The effect of Ser523 on Jak2 function was independent of Tyr570-mediated inhibition.): Tyrosine 813 is a site of jak2 autophosphorylation critical for activation of jak2 by sh2-b betawe show that phosphorylation of tyrosine 813 is required for the sh2 domain-containing adapter protein sh2-b beta to bind jak2 and to enhance the activity of jak2 and stat5b.
  Evidence (PMID 20304997; Homo sapiens, HEK-293 cell): Tyrosines 868, 966, and 972 in the kinase domain of jak2 are autophosphorylated and required for maximal jak2 kinase activity
18. JAK2 down-regulates the activity of JAK2 by phosphorylation at Tyr570 (VRREVGDyGQLHETE), Ser523 (GVSDVPTsPTLQRPT).
  Evidence (PMID 15143187; Homo sapiens, HEK-293 cell): JAK2 is autophosphorylated on tyrosines 221 and 1007. tyrosines 221 and 570 in JAK2 may serve as regulatory sites in JAK2, with phosphorylation of tyrosine 221 increasing kinase activity and phosphorylation of tyrosine 570 decreasing kinase activity
  Evidence (PMID 21841788; Homo sapiens): The jak2 jh2 domain functions as a negative regulator and is presumed to be a catalytically inactive pseudokinase, but the mechanism(s) for its inhibition of jak2 remains unknown. Here we show that jh2 is a dual-specificity protein kinase that phosphorylates two negative regulatory sites in jak2: ser523 and tyr570.
19. JAK2 increases the expression of MYC by transcriptional regulation (indirect).
  Evidence (PMID 12370803; Mus musculus): In this study, we show that Jak2 is involved in c-Myc induction by inducing c-MYC mRNA and protecting c-Myc protein from 26S proteasome-dependent degradation. These results indicate that c-Myc is a downstream target of activated Jak2 in Bcr-Abl positive cells.
20. JAK2 acts, with unknown effect, on JAK2 by phosphorylation at Tyr1007 (VLPQDKEyYKVKEPG).
  Evidence (PMID 9111318; in vitro): Within the Jak2 kinase domain, there is a region that has considerable sequence homology to the regulatory region of the insulin receptor and contains two tyrosines, Y1007 and Y1008, that are potential regulatory sites. Y1007 and Y1008 are sites of trans- or autophosphorylation in vivo and in in vitro kinase reactions. Mutation of Y1007, or both Y1007 and Y1008, to phenylalanine essentially eliminated kinase activity, whereas mutation of Y1008 to phenylalanine had no detectable effect on kinase activity
21. JAK2 down-regulates JAK2 by phosphorylation at Tyr317 (TEQDLQLyCDFPNII).
  Evidence (PMID 19364823; Homo sapiens, HEK-293 cell; 16705160:the phosphorylation of Jak2 on Ser523 inhibits Jak2 activity and represents a novel mechanism for the regulation of Jak2-dependent cytokine signaling.): Analysis of in vitro autophosphorylated jak2while cytokine receptor stimulation mediates the phosphorylation of both tyr317 and tyr637, these residues oppositely regulate jak2-dependent signaling: the mutation of tyr317 enhances jak2 function, suggesting a role for the phosphorylation of tyr317 in the inhibition of jak2. Conversely, mutation of tyr637 reduces jak2 signaling, suggesting a role for the phosphorylation of this residue in the activation of jak2.
22. MYC (Myc proto-oncogene protein) up-regulates Proliferation (phenotype) (indirect).
  Evidence (PMID 7882978; Mus musculus, lens fiber): These observations indicate that continued late-stage expression of L-myc affected differentiation processes directly, rather than indirectly through deregulated growth control, whereas constitutive c-myc expression inhibited proliferative arrest, but did not appear to disturb differentiation.
  Evidence (PMID 21408055; Homo sapiens, skeletal muscle): We have demonstrated that following muscle damage, phosphorylated STAT3 (p-STAT3) in SCs increases early (within one hour), inducing downstream target genes (i.e. GP130 and SOCS3), which further regulate the increase in STAT3 production and response (as induced via IL-6), leading to increased cMyc expression, which drives cell proliferation
  Evidence (PMID 9552384; Homo sapiens): C-myc has emerged as one of the central regulators of mammalian cell proliferation.
23. MYC increases the expression of CCND1 by transcriptional regulation.
  Evidence (PMID 12835716; Homo sapiens): C-myc directly activates transcription of cyclin d1, cyclin d2 and cdk4, and leads to cdk 4/6 activation
24. MYOD1 (Myoblast determination protein 1) up-regulates Differentiation (phenotype) (indirect).
  Evidence (PMID 16275751; Homo sapiens, skeletal muscle): Together, these results support the notion that Myf5 functions toward myoblast proliferation, whereas MyoD prepares myoblasts for efficient differentiation.
25. CCND1 (G1/S-specific cyclin-D1) up-regulates Proliferation (phenotype) (indirect).
  Evidence (PMID 11731443; Homo sapiens, hepatocyte): Cyclin D1 regulates mitogen-dependent progression through G1 phase in cultured cells, and its overexpression in malignant cells is thought to contribute to autonomous proliferation in vivo.
  Evidence (PMID 18177723; Homo sapiens): Cyclin D1 is necessary for proliferation of different cell types, including myogenic cells.

Genes: CCND1, IL6, IL6R, IL6ST, JAK2, MYC, MYOD1, STAT3

Pathway: Myoblast: IL6 and hypertrophy
SIGNOR pathway: SIGNOR-MyocIL6HYPER

IL6 is an essential regulator of satellite cell-mediated hypertrophic muscle growth. Circulating IL6 levels normally peak immediately following acute physical exercise and return to baseline levels few days later. Depending on its concentration, IL6 plays an important role in the regulation of satellite cell proliferation. At lower concentrations, IL6 induces a dose-dependent boost of satellite cell proliferation by activating the JAK2/STAT3 pathway. Upon STAT3 activation, increased expression of cyclin D1 and c-myc promotes satellite cell progression through the cell cycle. At higher IL6 concentrations, STAT3 activation can be also related to MYOD1 expression and the progression towards terminal myogenic differentiation.